Reaction catalysed:
- taurochenodeoxycholate + H2O = chenodeoxycholate + taurine
Rhea reactions: taurochenodeoxycholate + H2O = chenodeoxycholate + taurine (RHEA:16309)
Pathways recorded on its proteins:
- Lipid metabolism; bile acid biosynthesis (5)

Swiss-Prot proteins (5 in 5 organisms):
- Bifidobacterium animalis subsp. lactis (strain AD011): bsh (B8DUI5)
- Bifidobacterium longum: bsh (Q9KK62)
- Bifidobacterium longum subsp. longum (strain ATCC 15707 / DSM 20219 / JCM 1217 / NCTC 11818 / E194b): bsh (P0DXD2)
- Lactobacillus acidophilus: bsh (A5HKP3)
- Lactobacillus gasseri (strain ATCC 33323 / DSM 20243 / BCRC 14619 / CIP 102991 / JCM 1131 / KCTC 3163 / NCIMB 11718 / NCTC 13722 / AM63): bsh (A0A805Z5R7)

This is EC 3.5.1.74, chenodeoxycholoyltaurine hydrolase.
Class: Hydrolases (EC 3.-.-.-) > Acting on carbon-nitrogen bonds, other than peptide bonds (EC 3.5.-.-) > In linear amides (EC 3.5.1.-)
Comments:
- Some other taurine conjugates are hydrolyzed, but not glycine conjugates of bile acids.
